Monoamine GPCRs
Organism: Canis familiaris. WikiPathways WP1193.
This pathway was inferred from Homo sapiens pathway WP58(r20799)] with a 72% conversion rate.
Classified as: G protein mediated signaling pathway; signaling pathway

G protein–coupled receptors (GPCRs) which are also known as seven-(pass)-transmembrane domain receptors, 7TM receptors, heptahelical receptors, serpentine receptor, and G protein–linked receptors (GPLR), constitute a large protein family of receptors that detect molecules outside the cell and activate internal signal transduction pathways and, ultimately, cellular responses. Coupling with G proteins, they are called seven-transmembrane receptors because they pass through the cell membrane seven times. Source: Wikipedia

Monoamine GPCRs are Rhodopsin-like GPCRs that bind to monoamine neurotransmitters. Monoamine neurotransmitters

Interactions:
- (Acetylcholine, Muscarine) binds Muscarinic Acetylcholine Receptors
- (Epinephrine, Norepinephrine) binds (ADRA2C, ADRA1A, ADRB3, ADRA1B, ADRA2A, ADRB1, ADRA2B, ADRA1D, ADRB2)
- Histamine binds (HRH1, HRH2)
- Dopamine binds (DRD3, DRD5, DRD4, DRD2, DRD1)
- Serotonin binds (HTR4, HTR5B, HTR6, HTR1D, HTR1E, HTR7, HTR2A, HTR1F, HTR5A, HTR2C, HTR2B, HTR1A, HTR1B)
- DRD1 leads to Gs Pathway
- HTR1A leads to Gi/Go Pathway
- ADRA1A leads to Gq/G11 Pathway
- HRH1 leads to Gq/G11 Pathway
- CHRM1 leads to Gq/G11 Pathway
- DRD2 leads to Gi/Go Pathway
- HTR1B leads to Gi/Go Pathway
- ADRA1B leads to Gq/G11 Pathway
- HRH2 leads to Gs Pathway
- CHRM2 leads to Gi/Go Pathway
- DRD3 leads to Gi/Go Pathway
- HTR1D leads to Gi/Go Pathway
- ADRA1D leads to Gq/G11 Pathway
- CHRM3 leads to Gq/G11 Pathway
- DRD4 leads to Gi/Go Pathway
- HTR1E leads to Gi/Go Pathway
- ADRA2A leads to Gi/Go Pathway
- ADRA2A leads to Gq/G11 Pathway
- CHRM4 leads to Gi/Go Pathway
- DRD5 leads to Gi/Go Pathway
- HTR1F leads to Gi/Go Pathway
- ADRA2B leads to Gi/Go Pathway
- CHRM5 leads to Gq/G11 Pathway
- HTR2A leads to Gq/G11 Pathway
- ADRA2C leads to Gi/Go Pathway
- HTR2B leads to Gq/G11 Pathway
- ADRB1 leads to Gs Pathway
- HTR2C leads to Gq/G11 Pathway
- ADRB2 leads to Gs Pathway
- ADRB3 leads to Gs Pathway
- HTR5A leads to Gs Pathway
- HTR7 leads to Gs Pathway

Genes and proteins (33): HRH1, ADRA2C, HTR4, DRD3, HRH2, CHRM3, ADRA1A, DRD5, DRD4, ADRB3, ADRA1B, CHRM2, HTR6, HTR1D, CHRM1, HTR1E, HTR7, CHRM4, DRD2, CHRM5, ADRA2A, HTR2A, HTR1F, DRD1, HTR5A, ADRB1, ADRA2B, HTR2C, HTR2B, HTR1A, ADRA1D, HTR1B, ADRB2

Metabolites: Serotonin, Epinephrine (HMDB0000068), Norepinephrine (HMDB0000216), Acetylcholine (HMDB0000895), Muscarine (PubChem-compound 9308), Histamine, Dopamine

Diagram labels: Histamine Receptors; Dopamine Receptors; Serotonin Receptors; Adrenergic Receptors